Transport [erm, vm] in Saccharomyces cerevisiae S288C
Subsystem of yeast-GEM, a genome-scale metabolic model of Saccharomyces cerevisiae S288C, version 9.1.1. It holds 40 reactions.

1. phosphatidate (1-16:0, 2-16:1) transport, ER membrane-vacuolar membrane (r_3829)
   phosphatidate (1-16:0, 2-16:1) [endoplasmic reticulum membrane] <=> phosphatidate (1-16:0, 2-16:1) [vacuolar membrane]

2. phosphatidate (1-16:1, 2-16:1) transport, ER membrane-vacuolar membrane (r_3830)
   phosphatidate (1-16:1, 2-16:1) [endoplasmic reticulum membrane] <=> phosphatidate (1-16:1, 2-16:1) [vacuolar membrane]

3. phosphatidate (1-18:0, 2-16:1) transport, ER membrane-vacuolar membrane (r_3831)
   phosphatidate (1-18:0, 2-16:1) [endoplasmic reticulum membrane] <=> phosphatidate (1-18:0, 2-16:1) [vacuolar membrane]

4. phosphatidate (1-18:1, 2-16:1) transport, ER membrane-vacuolar membrane (r_3832)
   phosphatidate (1-18:1, 2-16:1) [endoplasmic reticulum membrane] <=> phosphatidate (1-18:1, 2-16:1) [vacuolar membrane]

5. phosphatidate (1-16:0, 2-18:1) transport, ER membrane-vacuolar membrane (r_3833)
   phosphatidate (1-16:0, 2-18:1) [endoplasmic reticulum membrane] <=> phosphatidate (1-16:0, 2-18:1) [vacuolar membrane]

6. phosphatidate (1-16:1, 2-18:1) transport, ER membrane-vacuolar membrane (r_3834)
   phosphatidate (1-16:1, 2-18:1) [endoplasmic reticulum membrane] <=> phosphatidate (1-16:1, 2-18:1) [vacuolar membrane]

7. phosphatidate (1-18:0, 2-18:1) transport, ER membrane-vacuolar membrane (r_3835)
   phosphatidate (1-18:0, 2-18:1) [endoplasmic reticulum membrane] <=> phosphatidate (1-18:0, 2-18:1) [vacuolar membrane]

8. phosphatidate (1-18:1, 2-18:1) transport, ER membrane-vacuolar membrane (r_3836)
   phosphatidate (1-18:1, 2-18:1) [endoplasmic reticulum membrane] <=> phosphatidate (1-18:1, 2-18:1) [vacuolar membrane]

9. 1-phosphatidyl-1D-myo-inositol (1-16:0, 2-16:1) transport, ER membrane-vacuolar membrane (r_3837)
   1-phosphatidyl-1D-myo-inositol (1-16:0, 2-16:1) [endoplasmic reticulum membrane] <=> 1-phosphatidyl-1D-myo-inositol (1-16:0, 2-16:1) [vacuolar membrane]

10. 1-phosphatidyl-1D-myo-inositol (1-16:1, 2-16:1) transport, ER membrane-vacuolar membrane (r_3838)
   1-phosphatidyl-1D-myo-inositol (1-16:1, 2-16:1) [endoplasmic reticulum membrane] <=> 1-phosphatidyl-1D-myo-inositol (1-16:1, 2-16:1) [vacuolar membrane]

11. 1-phosphatidyl-1D-myo-inositol (1-18:0, 2-16:1) transport, ER membrane-vacuolar membrane (r_3839)
   1-phosphatidyl-1D-myo-inositol (1-18:0, 2-16:1) [endoplasmic reticulum membrane] <=> 1-phosphatidyl-1D-myo-inositol (1-18:0, 2-16:1) [vacuolar membrane]

12. 1-phosphatidyl-1D-myo-inositol (1-18:1, 2-16:1) transport, ER membrane-vacuolar membrane (r_3840)
   1-phosphatidyl-1D-myo-inositol (1-18:1, 2-16:1) [endoplasmic reticulum membrane] <=> 1-phosphatidyl-1D-myo-inositol (1-18:1, 2-16:1) [vacuolar membrane]

13. 1-phosphatidyl-1D-myo-inositol (1-16:0, 2-18:1) transport, ER membrane-vacuolar membrane (r_3841)
   1-phosphatidyl-1D-myo-inositol (1-16:0, 2-18:1) [endoplasmic reticulum membrane] <=> 1-phosphatidyl-1D-myo-inositol (1-16:0, 2-18:1) [vacuolar membrane]

14. 1-phosphatidyl-1D-myo-inositol (1-16:1, 2-18:1) transport, ER membrane-vacuolar membrane (r_3842)
   1-phosphatidyl-1D-myo-inositol (1-16:1, 2-18:1) [endoplasmic reticulum membrane] <=> 1-phosphatidyl-1D-myo-inositol (1-16:1, 2-18:1) [vacuolar membrane]

15. 1-phosphatidyl-1D-myo-inositol (1-18:0, 2-18:1) transport, ER membrane-vacuolar membrane (r_3843)
   1-phosphatidyl-1D-myo-inositol (1-18:0, 2-18:1) [endoplasmic reticulum membrane] <=> 1-phosphatidyl-1D-myo-inositol (1-18:0, 2-18:1) [vacuolar membrane]

16. 1-phosphatidyl-1D-myo-inositol (1-18:1, 2-18:1) transport, ER membrane-vacuolar membrane (r_3844)
   1-phosphatidyl-1D-myo-inositol (1-18:1, 2-18:1) [endoplasmic reticulum membrane] <=> 1-phosphatidyl-1D-myo-inositol (1-18:1, 2-18:1) [vacuolar membrane]

17. phosphatidyl-L-serine (1-16:0, 2-16:1) transport, ER membrane-vacuolar membrane (r_3845)
   phosphatidyl-L-serine (1-16:0, 2-16:1) [endoplasmic reticulum membrane] <=> phosphatidyl-L-serine (1-16:0, 2-16:1) [vacuolar membrane]

18. phosphatidyl-L-serine (1-16:1, 2-16:1) transport, ER membrane-vacuolar membrane (r_3846)
   phosphatidyl-L-serine (1-16:1, 2-16:1) [endoplasmic reticulum membrane] <=> phosphatidyl-L-serine (1-16:1, 2-16:1) [vacuolar membrane]

19. phosphatidyl-L-serine (1-18:0, 2-16:1) transport, ER membrane-vacuolar membrane (r_3847)
   phosphatidyl-L-serine (1-18:0, 2-16:1) [endoplasmic reticulum membrane] <=> phosphatidyl-L-serine (1-18:0, 2-16:1) [vacuolar membrane]

20. phosphatidyl-L-serine (1-18:1, 2-16:1) transport, ER membrane-vacuolar membrane (r_3848)
   phosphatidyl-L-serine (1-18:1, 2-16:1) [endoplasmic reticulum membrane] <=> phosphatidyl-L-serine (1-18:1, 2-16:1) [vacuolar membrane]

21. phosphatidyl-L-serine (1-16:0, 2-18:1) transport, ER membrane-vacuolar membrane (r_3849)
   phosphatidyl-L-serine (1-16:0, 2-18:1) [endoplasmic reticulum membrane] <=> phosphatidyl-L-serine (1-16:0, 2-18:1) [vacuolar membrane]

22. phosphatidyl-L-serine (1-16:1, 2-18:1) transport, ER membrane-vacuolar membrane (r_3850)
   phosphatidyl-L-serine (1-16:1, 2-18:1) [endoplasmic reticulum membrane] <=> phosphatidyl-L-serine (1-16:1, 2-18:1) [vacuolar membrane]

23. phosphatidyl-L-serine (1-18:0, 2-18:1) transport, ER membrane-vacuolar membrane (r_3851)
   phosphatidyl-L-serine (1-18:0, 2-18:1) [endoplasmic reticulum membrane] <=> phosphatidyl-L-serine (1-18:0, 2-18:1) [vacuolar membrane]

24. phosphatidyl-L-serine (1-18:1, 2-18:1) transport, ER membrane-vacuolar membrane (r_3852)
   phosphatidyl-L-serine (1-18:1, 2-18:1) [endoplasmic reticulum membrane] <=> phosphatidyl-L-serine (1-18:1, 2-18:1) [vacuolar membrane]

25. phosphatidylethanolamine (1-16:0, 2-16:1) transport, vacuolar membrane-ER membrane (r_3853)
   phosphatidylethanolamine (1-16:0, 2-16:1) [vacuolar membrane] <=> phosphatidylethanolamine (1-16:0, 2-16:1) [endoplasmic reticulum membrane]

26. phosphatidylethanolamine (1-16:1, 2-16:1) transport, vacuolar membrane-ER membrane (r_3854)
   phosphatidylethanolamine (1-16:1, 2-16:1) [vacuolar membrane] <=> phosphatidylethanolamine (1-16:1, 2-16:1) [endoplasmic reticulum membrane]

27. phosphatidylethanolamine (1-18:0, 2-16:1) transport, vacuolar membrane-ER membrane (r_3855)
   phosphatidylethanolamine (1-18:0, 2-16:1) [vacuolar membrane] <=> phosphatidylethanolamine (1-18:0, 2-16:1) [endoplasmic reticulum membrane]

28. phosphatidylethanolamine (1-18:1, 2-16:1) transport, vacuolar membrane-ER membrane (r_3856)
   phosphatidylethanolamine (1-18:1, 2-16:1) [vacuolar membrane] <=> phosphatidylethanolamine (1-18:1, 2-16:1) [endoplasmic reticulum membrane]

29. phosphatidylethanolamine (1-16:0, 2-18:1) transport, vacuolar membrane-ER membrane (r_3857)
   phosphatidylethanolamine (1-16:0, 2-18:1) [vacuolar membrane] <=> phosphatidylethanolamine (1-16:0, 2-18:1) [endoplasmic reticulum membrane]

30. phosphatidylethanolamine (1-16:1, 2-18:1) transport, vacuolar membrane-ER membrane (r_3858)
   phosphatidylethanolamine (1-16:1, 2-18:1) [vacuolar membrane] <=> phosphatidylethanolamine (1-16:1, 2-18:1) [endoplasmic reticulum membrane]

31. phosphatidylethanolamine (1-18:0, 2-18:1) transport, vacuolar membrane-ER membrane (r_3859)
   phosphatidylethanolamine (1-18:0, 2-18:1) [vacuolar membrane] <=> phosphatidylethanolamine (1-18:0, 2-18:1) [endoplasmic reticulum membrane]

32. phosphatidylethanolamine (1-18:1, 2-18:1) transport, vacuolar membrane-ER membrane (r_3860)
   phosphatidylethanolamine (1-18:1, 2-18:1) [vacuolar membrane] <=> phosphatidylethanolamine (1-18:1, 2-18:1) [endoplasmic reticulum membrane]

33. 1-phosphatidyl-1D-myo-inositol 3-phosphate (1-16:0, 2-16:1) transport, vacuolar membrane-ER membrane (r_3861)
   1-phosphatidyl-1D-myo-inositol 3-phosphate (1-16:0, 2-16:1) [vacuolar membrane] <=> 1-phosphatidyl-1D-myo-inositol 3-phosphate (1-16:0, 2-16:1) [endoplasmic reticulum membrane]

34. 1-phosphatidyl-1D-myo-inositol 3-phosphate (1-16:1, 2-16:1) transport, vacuolar membrane-ER membrane (r_3862)
   1-phosphatidyl-1D-myo-inositol 3-phosphate (1-16:1, 2-16:1) [vacuolar membrane] <=> 1-phosphatidyl-1D-myo-inositol 3-phosphate (1-16:1, 2-16:1) [endoplasmic reticulum membrane]

35. 1-phosphatidyl-1D-myo-inositol 3-phosphate (1-18:0, 2-16:1) transport, vacuolar membrane-ER membrane (r_3863)
   1-phosphatidyl-1D-myo-inositol 3-phosphate (1-18:0, 2-16:1) [vacuolar membrane] <=> 1-phosphatidyl-1D-myo-inositol 3-phosphate (1-18:0, 2-16:1) [endoplasmic reticulum membrane]

36. 1-phosphatidyl-1D-myo-inositol 3-phosphate (1-18:1, 2-16:1) transport, vacuolar membrane-ER membrane (r_3864)
   1-phosphatidyl-1D-myo-inositol 3-phosphate (1-18:1, 2-16:1) [vacuolar membrane] <=> 1-phosphatidyl-1D-myo-inositol 3-phosphate (1-18:1, 2-16:1) [endoplasmic reticulum membrane]

37. 1-phosphatidyl-1D-myo-inositol 3-phosphate (1-16:0, 2-18:1) transport, vacuolar membrane-ER membrane (r_3865)
   1-phosphatidyl-1D-myo-inositol 3-phosphate (1-16:0, 2-18:1) [vacuolar membrane] <=> 1-phosphatidyl-1D-myo-inositol 3-phosphate (1-16:0, 2-18:1) [endoplasmic reticulum membrane]

38. 1-phosphatidyl-1D-myo-inositol 3-phosphate (1-16:1, 2-18:1) transport, vacuolar membrane-ER membrane (r_3866)
   1-phosphatidyl-1D-myo-inositol 3-phosphate (1-16:1, 2-18:1) [vacuolar membrane] <=> 1-phosphatidyl-1D-myo-inositol 3-phosphate (1-16:1, 2-18:1) [endoplasmic reticulum membrane]

39. 1-phosphatidyl-1D-myo-inositol 3-phosphate (1-18:0, 2-18:1) transport, vacuolar membrane-ER membrane (r_3867)
   1-phosphatidyl-1D-myo-inositol 3-phosphate (1-18:0, 2-18:1) [vacuolar membrane] <=> 1-phosphatidyl-1D-myo-inositol 3-phosphate (1-18:0, 2-18:1) [endoplasmic reticulum membrane]

40. 1-phosphatidyl-1D-myo-inositol 3-phosphate (1-18:1, 2-18:1) transport, vacuolar membrane-ER membrane (r_3868)
   1-phosphatidyl-1D-myo-inositol 3-phosphate (1-18:1, 2-18:1) [vacuolar membrane] <=> 1-phosphatidyl-1D-myo-inositol 3-phosphate (1-18:1, 2-18:1) [endoplasmic reticulum membrane]